Organism: Escherichia coli (strain 55989 / EAEC)

Sub-pathway: 2-dehydro-3-deoxy-D-gluconate from pectin
Step 4 of 5: 4-deoxy-L-threo-5-hexosulose-uronate ketol-isomerase, gene kduI (EC55989_3120), UniProt B7LF20, EC 5.3.1.17
  5-dehydro-4-deoxy-D-glucuronate = 3-deoxy-D-glycero-2,5-hexodiulosonate [RHEA:23896]
  Cofactors: Zn(2+)
  Evidence for the pathway: by sequence model

Pathway: pectin degradation (glycan metabolism) in Escherichia coli (strain 55989 / EAEC).
